A biochemical reaction

Equation
2-Methylprop-2-enoyl-CoA + H2O <=> (S)-3-Hydroxyisobutyryl-CoA

Compounds
- H2O (C00001, H2O)
- 2-Methylprop-2-enoyl-CoA (C03460, C25H40N7O17P3S)
- (S)-3-Hydroxyisobutyryl-CoA (C06000, C25H42N7O18P3S)

Substrate-product pairs
- 2-Methylprop-2-enoyl-CoA / (S)-3-Hydroxyisobutyryl-CoA (RC01103)

Pathways
- Valine, leucine and isoleucine degradation (map00280)
- Metabolic pathways (map01100)

The reaction described above: (S)-3-Hydroxyisobutyryl-CoA hydro-lyase
KEGG reaction R04224

Enzymes
- enoyl-CoA hydratase (EC 4.2.1.17)

Orthologs
- enoyl-CoA hydratase (paaF, echA, K01692): Arabidopsis ECHIA; E. coli paaF
- 3-hydroxyacyl-CoA dehydrogenase / enoyl-CoA hydratase / 3-hydroxybutyryl-CoA epimerase (fadJ, K01782): E. coli fadJ
- 3-hydroxyacyl-CoA dehydrogenase / enoyl-CoA hydratase / 3-hydroxybutyryl-CoA epimerase / enoyl-CoA isomerase (fadB, K01825): E. coli fadB
- enoyl-CoA hydratase (ECHS1, K07511): human ECHS1
- enoyl-CoA hydratase / 3-hydroxyacyl-CoA dehydrogenase / 3,2-trans-enoyl-CoA isomerase (EHHADH, K07514): human EHHADH
- enoyl-CoA hydratase / long-chain 3-hydroxyacyl-CoA dehydrogenase (HADHA, K07515): human HADHA

Cross-references
- RHEA: 31178
